A KEGG ortholog group

## Reactions catalysed
* Coniferyl aldehyde + NADPH + H+ + Oxygen <=> 5-Hydroxyconiferaldehyde + NADP+ + H2O (R06572)
* Coniferyl alcohol + NADPH + H+ + Oxygen <=> 5-Hydroxyconiferyl alcohol + NADP+ + H2O (R06573)
* Ferulate + NADPH + H+ + Oxygen <=> 5-Hydroxyferulic acid + NADP+ + H2O (R07440)

## Pathways
* Phenylpropanoid biosynthesis (map00940)
* Metabolic pathways (map01100)
* Biosynthesis of secondary metabolites (map01110)

## Modules
* Monolignol biosynthesis, phenylalanine/tyrosine => monolignol (M00039)

## Functional classification
* KEGG Orthology (KO) > Brite Hierarchies > Protein families: metabolism > Cytochrome P450
* Cytochrome P450 > Cytochrome P450, plant type > CYP84 family

Name of this ortholog: ferulate-5-hydroxylase
KEGG ortholog K09755
Symbol: CYP84A, F5H
EC: 1.14.-.-

## Genes in model organisms
* Arabidopsis thaliana (thale cress): FAH1, CYP84A4
* Oryza sativa japonica (Japanese rice): 4349097, 9270922

## References
* Ruegger M et al. Regulation of ferulate-5-hydroxylase expression in Arabidopsis in the context of sinapate ester biosynthesis. Plant Physiol 119:101-10 (1999) PMID:9880351 [CYP84A1]
* Weng JK et al. Assembly of an evolutionarily new pathway for alpha-pyrone biosynthesis in Arabidopsis. Science 337:960-4 (2012) PMID:22923580 [CYP84A4]
